Organism: Vibrio cholerae O1 biovar El Tor str. N16961
Source: CollecTF

Activated targets (2):
- VCA0952: site TATACATTTAATATTCGCC at NC_002506.1:902340-902358, EMSA, Luciferase reporter assay [PMID:19933826 ], PMID 19933826
- VC0826: site TATGCAATTAAGTTCTCA at NC_002505.1:888737-888754, EMSA [PMID:19933826 ], PMID 19933826

Repressed targets (5):
- VCA0877: site TATGCAACAAATTACACA at NC_002506.1:830534-830551, Beta-gal reporter assay, DNAse footprinting, EMSA [PMID:12897002 ], PMID 12897002
Operon VC1588 to VC1591
  - VC1588: site TATACACACAGATTCATA at NC_002505.1:1700029-1700046, Beta-gal reporter assay, DNA-array expression analysis, EMSA, Western blot (quantitative) expression analysis, PMID 15978075
  - VC1589
  - VC1590
  - VC1591

Regulon: AphA regulon
Regulator gene: H9L4T0
